Participants:
- 12-hydroxyoctadecanoate: CHEBI:84201; formula C18H35O3, charge -1; SMILES CCCCCCC(O)CCCCCCCCCCC(=O)[O-]
- reduced [NADPH--hemoprotein reductase]: GENERIC:11964; reactive part FMNH2 (CHEBI:57618)
- O2 [dioxygen]: CHEBI:15379; formula O2, charge 0; SMILES O=O
- 12,18-dihydroxyoctadecanoate: CHEBI:91294; formula C18H35O4, charge -1; SMILES O=C([O-])CCCCCCCCCCC(O)CCCCCCO
- oxidized [NADPH--hemoprotein reductase]: GENERIC:11965; reactive part FMN (CHEBI:58210)
- H2O [water]: CHEBI:15377; formula H2O, charge 0; SMILES O
- H(+) [hydron]: CHEBI:15378; formula H, charge 1; SMILES [H+]
Reaction SMILES (left to right): CCCCCCC(O)CCCCCCCCCCC(=O)[O-].CC1=C(C)C=C2C(=C1)NC1=C(NC(=O)NC1=O)N2C[C@H](O)[C@H](O)[C@H](O)COP(=O)([O-])[O-].O=O>>O=C([O-])CCCCCCCCCCC(O)CCCCCCO.CC1=C(C)C=C2C(=C1)/N=C1/C(=O)[N-]C(=O)N=C1N2C[C@H](O)[C@H](O)[C@H](O)COP(=O)([O-])[O-].[H]O[H].[H+]
Status: approved, chemically balanced.

Enzymes curated in Swiss-Prot (2 proteins, 1 organisms):
- Homo sapiens (Human): CYP4F2, Cytochrome P450 4F2 (P78329; physiological direction left-to-right; experimental; PMID:10833273); CYP4F3, Cytochrome P450 4F3 (Q08477; physiological direction left-to-right; experimental; PMID:9675028)

Literature: PMID:9675028, PMID:10833273

These participants make up RHEA:49376: 12-hydroxyoctadecanoate + reduced [NADPH--hemoprotein reductase] + O2 = 12,18-dihydroxyoctadecanoate + oxidized [NADPH--hemoprotein reductase] + H2O + H(+)
